Pathway: lipoprotein biosynthesis (diacylglyceryl transfer)
Organism: Mycobacterium tuberculosis (strain ATCC 25177 / H37Ra)

Class: Protein modification

Member: Phosphatidylglycerol--prolipoprotein diacylglyceryl transferase, gene lgt (MRA_1624), UniProt A5U2X0, EC 2.5.1.145
  L-cysteinyl-[prolipoprotein] + a 1,2-diacyl-sn-glycero-3-phospho-(1'-sn-glycerol) = an S-1,2-diacyl-sn-glyceryl-L-cysteinyl-[prolipoprotein] + sn-glycerol 1-phosphate + H(+) [RHEA:56712]
  Location: Cell membrane; Multi-pass membrane protein
  Evidence for the pathway: by sequence model
